Text mining of the figure suggests these Homo sapiens genes: HMOX2, CIT

Caption: Metabolic rewiring in the osers1 mutant. A, The identified important metabolites are mapped onto a simplified metabolic network. Red and green blocks indicate metabolites with higher and lower average levels, respectively, in the osers1 mutant compared with the wild type. All values are averages of three independent trials. B, Putative metabolism in osers1 anthers. Major metabolic pathways are shown, including glycolysis, pentose phosphate pathway (PPP), tricarboxylic acid (TCA) cycle, and potential ROS producers and scavengers. Ac-CoA, Acetyl-coenzyme A; Cit, citrate; ETC, electron transport chain; α-KG, α-ketoglutarate; Lac, lactate; Pyr, pyruvate.
Paper: A Rice Glutamyl-tRNA Synthetase Modulates Early Anther Cell Division and Patterning. Xiujuan Yang, et al. Plant Physiol. 2018 Jun;177(2):728-744. PMC6001321, F6
Pathway figure: Metabolic rewiring in the osers1 mutant
